conserved hypothetical protein (PA0834)

Organism: Pseudomonas aeruginosa PAO1
Location: Cytoplasmic Membrane
General function: metabolic process
Specific function: transferase activity, transferring acyl groups

Gene Ontology:
Function: transferase activity, transferring acyl groups
Process: metabolic process